MetJ regulon
Aeromonas salmonicida subsp. salmonicida A449, RegPrecise 3

Biological process: Methionine metabolism; Methionine biosynthesis
Effector: S-adenosylmethionine
Regulator family: MetJ
Regulator locus tag: ASA_3794
Regulog: MetJ - Psychromonadaceae/Aeromonadales
Regulator type: Transcription factor
Regulation mode: repressor
Size: 19 genes in 14 operons
Method: comparative genomics reconstruction; positions are relative to the first gene's start codon

Regulated operons:
- metA. Sites: AGGCTTCT-(0)-GGATGTCC at -50 (score 5.8); GGATGTCC-(0)-AGACATAT at -42 (score 5.6). Genes: metA (ASA_3695): Homoserine O-succinyltransferase (EC 2.3.1.46).
- metH. Sites: GGACAGAT-(0)-AGACGGCT at -90 (score 5.7); AGACGGCT-(0)-AGATTTCC at -82 (score 6). Genes: metH (ASA_3912): 5-methyltetrahydrofolate--homocysteine methyltransferase (EC 2.1.1.13).
- ASA_2534-asd. Site: AGGCATCT-(0)-GAACATCT at -142 (score 6.3). Genes: ASA_2534: Erythronate-4-phosphate dehydrogenase (EC 1.1.1.290); asd (ASA_2533): Aspartate-semialdehyde dehydrogenase (EC 1.2.1.11).
- mmuM-mmuP. Sites: AGCCATCT-(0)-AAACATCT at -170 (score 7.5); AAACATCT-(0)-ATATGTTT at -162 (score 6.1). Genes: mmuM (ASA_1525): Homocysteine S-methyltransferase (EC 2.1.1.10); mmuP (ASA_1526): S-methylmethionine transporter.
- btuB. Site: AGAAATCT-(0)-GGATGGCT at -268 (score 6.1). Genes: btuB (ASA_0076): TonB-dependent outer membrane transporter for vitamin B12.
- metN-metI-metQ. Sites: AGACGTCT-(0)-AGACGTAG at -150 (score 6.6); AGCCATCC-(0)-AGACATCT at -118 (score 7). Genes: metN (ASA_3378): Methionine ABC transporter ATP-binding protein; metI (ASA_3379): Methionine ABC transporter permease protein; metQ (ASA_3380): Methionine ABC transporter substrate-binding protein.
- metK. Site: GGACGTCC-(0)-AGATGTAG at -90 (score 5.2). Genes: metK (ASA_1201): S-adenosylmethionine synthetase (EC 2.5.1.6).
- metJ. Sites: ACACTTCT-(0)-GGACGTCT at -97 (score 6.7); GGACGTCT-(0)-AAATGGCT at -89 (score 6.9). Genes: metJ (ASA_3794): S-adenosylmethionine-responsive transcriptional repressor MetJ.
- metB-metL. Sites: AGCCATTT-(0)-AGACGTCC at -222 (score 7.1); AGACGTCC-(0)-AGAAGTGT at -214 (score 5.9). Genes: metB (ASA_3795): Cystathionine gamma-synthase (EC 2.5.1.48); metL (ASA_3796): Aspartokinase (EC 2.7.2.4) / Homoserine dehydrogenase (EC 1.1.1.3).
- metE. Sites: GGATGTGT-(0)-AAACATCT at -72 (score 6.1); AAACATCT-(0)-GGATGGCC at -64 (score 5.9). Genes: metE (ASA_2338): 5-methyltetrahydropteroyltriglutamate--homocysteine methyltransferase (EC 2.1.1.14).
- metR. Sites: GGCCATCC-(0)-AGATGTTT at -182 (score 6); AGATGTTT-(0)-ACACATCC at -174 (score 6). Genes: metR (ASA_2339): Homocysteine-responsive transcriptional regulator of methionine metabolism, LysR family.
- metQ2. Site: AGCCGTTT-(0)-GGATGGCT at -98 (score 6.4). Genes: metQ2 (ASA_2536): Methionine ABC transporter substrate-binding protein.
- metY. Site: GGACGTCT-(0)-ATCCATCT at -67 (score 6.6). Genes: metY (ASA_3712): O-acetylhomoserine sulfhydrylase (EC 2.5.1.49) / O-succinylhomoserine sulfhydrylase (EC 2.5.1.48).
- metT. Site: ATCCGTCT-(0)-GGACGTCT at -141 (score 6.9). Genes: metT (ASA_1644): Methionine transporter MetT, NhaC antiporter family.
